estropipate
Homo sapiens, Comparative Toxicogenomics Database, MeSH C009927

Interactions in context:
- estropipate promotes the reaction [CYP2C9 protein results in increased metabolism of Coumarins] (PMID 14557374)
